Category: Thrombotic Infarction, Middle Cerebral Artery
Organism: Homo sapiens
Source: DisGeNet, disease

Members (33):
1. ADORA1, ALOX5, ATF3, C3, CCL2, CCL7, CXCL2, CXCR2, EDN1, FGF21, FOS, GABRA6, HSPD1, ICAM1, IGF1, IL11, IL1B, IL22, IL6, IL6ST, JUNB, MMP9, NGF, PLAT, PLAU, PLD1, S100A5, SERPINH1, SOD2, SPHK2, STAT3, TNFAIP6, XDH